Pathway figure: Bidirectional links between abdominal obesity and emotional eating
Paper: Emotional Eating and Abdominal Obesity: A Narrative Review of the Potential Mechanisms Underlying Their Relationship and Emerging Interventions for Their Management. Leslie Yunuén Guillén-Medina, et al. Nutrients. 2026 Jun;18(11). PMC13258614, F2
Candidate Homo sapiens genes, from OCR of the figure and alias matching: TNF, CRP, CSRP1, PPIAP10, IL6, HPSE, UBA2

Caption: Bidirectional links between abdominal obesity and emotional eating. This figure summarizes proposed mechanisms underlying the relationship between physiological alterations and psychological and environmental factors associated with AO and EE. The left side illustrates potential effects of AO, including low-grade inflammation characterized by increased levels of inflammatory markers such as resistin, TNF-α, C-reactive protein (CRP), and IL-6; alterations in central nervous system (CNS) regulation that enhance hedonic mechanisms and appetite; as well as hormonal imbalances related to insulin and leptin resistance, and a potential increase in cortisol levels due to hyperactivation of the hypothalamic–pituitary–adrenal (HPA) axis. Red upward arrows indicate increased levels, activation, or upregulation of the indicated markers or processes. The question mark indicates uncertainty or limited direct evidence regarding the proposed pathway between HPA-axis activity and cortisol alterations in the context of AO and EE. The “=” symbol is used to represent a proposed association between HPA-axis dysregulation and increased cortisol levels, rather than a confirmed causal relationship. However, several of these proposed pathways, particularly those linking inflammatory processes with EE, are supported by limited direct evidence in humans and are derived largely from preclinical or indirect evidence. On the right, emotional and psychological factors, stress, and availability of hypercaloric and highly palatable foods are highlighted as potential triggers of EE. Black arrows represent the current hypothesis of a bidirectional relationship between AO and EE. CRP: C-reactive protein; HPA: hypothalamic–pituitary–adrenal; IL-6: interleukin-6; TNF-α: tumor necrosis factor alpha. Figure created using graphic resources from Canva Pro® (Canva Pty Ltd., Sydney, Australia; https://www.canva.com/; accessed on 28 April 2026)
